PPP1R2C (Homo sapiens): relations recorded in HumanCyc
These relations were computed from reaction records, so a cited paper may support only one of the underlying steps.

PPP1R2C catalyses a step that precedes the step catalysed by GALNT1 [PMID 7592619, 8690719]; GALNT10; GALNT11; GALNT12; GALNT13; GALNT14; GALNT15; GALNT16; GALNT17; GALNT18; GALNT2; GALNT3; GALNT4; GALNT5; GALNT6; GALNT7; GALNT8; GALNT9; GALNTL6; OGT [PMID 2137449]; SELENOO [PMID 30270044].